Pathway figure: Three-dimensional and two-dimensional images showing the binding of 3-HBI to protein in the SMAD signaling pathway
Paper: Effect of 3-HBI on Liver Fibrosis via the TGF-β/SMAD2/3 Pathway on the Human Hepatic Stellate Cell Model. Chavisa Khongpiroon, et al. Int J Mol Sci. 2025 Jul;26(13). PMC12249945, F6

Caption: Three-dimensional and two-dimensional images showing the binding of 3-HBI to protein in the SMAD signaling pathway. (a) SMAD4, (b) SMAD3, (c) SMAD2, (d) TGF-βR1, and (e) TGF-βR2
